Organism: Homo sapiens

Complexes listed under this subunit:
[this subunit] x4 [PDB; PDB:1j1j, PDB:4wyv]
C3PO endoribonuclease complex: [this subunit] x9, TSNAX x3 [ComplexPortal, PDB; PMID 14755292; PDB:3pja, PDB:3qb5]

Subunit: TSN